MNXR170470: tRNA (pseudouridine(54)-N(1))-methyltransferase

Reaction: N(1)-methylpseudouridine(54) in tRNA + S-adenosyl-L-homocysteine = pseudouridine(54) in tRNA + S-adenosyl-L-methionine
Not balanced or not checked.
EC numbers: 2.1.1.257 (tRNA (pseudouridine(54)-N(1))-methyltransferase)

The same reaction in each source database:
- Rhea 55292: pseudouridine(54) in tRNA + S-adenosyl-L-methionine = N(1)-methylpseudouridine(54) in tRNA + S-adenosyl-L-homocysteine + H(+)
